phosphoenolpyruvate carboxykinase (GTP)
Rhea reaction RHEA:10388

Enzyme classification: EC 4.1.1.32, phosphoenolpyruvate carboxykinase (GTP)
Equation: oxaloacetate + GTP = phosphoenolpyruvate + GDP + CO2
Left side:
- oxaloacetate [oxaloacetate(2−)]: CHEBI:16452; formula C4H2O5, charge -2; SMILES O=C([O-])CC(=O)C(=O)[O-]
- GTP [GTP(4−)]: CHEBI:37565; formula C10H12N5O14P3, charge -4; SMILES Nc1nc2c(ncn2[C@@H]2O[C@H](COP(=O)([O-])OP(=O)([O-])OP(=O)([O-])[O-])[C@@H](O)[C@H]2O)c(=O)[nH]1
Right side:
- phosphoenolpyruvate [phosphonatoenolpyruvate]: CHEBI:58702; formula C3H2O6P, charge -3; SMILES C=C(OP(=O)([O-])[O-])C(=O)[O-]
- GDP [GDP(3−)]: CHEBI:58189; formula C10H12N5O11P2, charge -3; SMILES Nc1nc2c(ncn2[C@@H]2O[C@H](COP(=O)([O-])OP(=O)([O-])[O-])[C@@H](O)[C@H]2O)c(=O)[nH]1
- CO2 [carbon dioxide]: CHEBI:16526; formula CO2, charge 0; SMILES O=C=O
Reaction SMILES (left to right): O=C([O-])CC(=O)C(=O)[O-].NC1=NC2=C(N=CN2[C@@H]2O[C@H](COP(=O)([O-])OP(=O)([O-])OP(=O)([O-])[O-])[C@@H](O)[C@H]2O)C(=O)N1>>C=C(OP(=O)([O-])[O-])C(=O)[O-].NC1=NC2=C(N=CN2[C@@H]2O[C@H](COP(=O)([O-])OP(=O)([O-])[O-])[C@@H](O)[C@H]2O)C(=O)N1.O=C=O
Status: approved, chemically balanced.
Gene Ontology function: GO:0004613 phosphoenolpyruvate carboxykinase (GTP) activity
Cross-references: Reactome R-HSA-372819.4; Reactome R-HSA-70241.6; MetaCyc 4.1.1.32-RXN; KEGG R00431

Enzymes curated in Swiss-Prot (95 proteins, 92 organisms):
- Homo sapiens (Human): PCK1, Phosphoenolpyruvate carboxykinase, cytosolic [GTP] (P35558; physiological direction left-to-right and right-to-left; experimental; PMID:24863970, PMID:26971250, PMID:28216384, PMID:30193097, PMID:32322062); PCK2, Phosphoenolpyruvate carboxykinase [GTP], mitochondrial (Q16822; physiological direction left-to-right; experimental; PMID:28955899)
- Mus musculus (Mouse): Pck2, Phosphoenolpyruvate carboxykinase [GTP], mitochondrial (Q8BH04; physiological direction left-to-right; by similarity; PMID:41850288); Pck1, Phosphoenolpyruvate carboxykinase, cytosolic [GTP] (Q9Z2V4; physiological direction left-to-right and right-to-left; experimental; PMID:11792850, PMID:29230018, PMID:30193097)
- Mycolicibacterium smegmatis (Mycobacterium smegmatis): pckG, Phosphoenolpyruvate carboxykinase [GTP] (Q9AGJ6; experimental; PMID:11278451, PMID:17015450)
- Rattus norvegicus (Rat): Pck1, Phosphoenolpyruvate carboxykinase, cytosolic [GTP] (P07379; physiological direction left-to-right and right-to-left; experimental; PMID:26322521, PMID:26709450, PMID:28345895, PMID:30193097, PMID:31461616)
- Sus scrofa (Pig): PCK1, Phosphoenolpyruvate carboxykinase, cytosolic [GTP] (A0A4X1UM84; physiological direction left-to-right and right-to-left; experimental; PMID:26792594)
- Thermococcus kodakarensis (strain ATCC BAA-918 / JCM 12380 / KOD1) (Pyrococcus kodakaraensis (strain KOD1)): pckG, Phosphoenolpyruvate carboxykinase [GTP] (Q6F494; experimental; PMID:15231795)
- Acetivibrio thermocellus (strain ATCC 27405 / DSM 1237 / JCM 9322 / NBRC 103400 / NCIMB 10682 / NRRL B-4536 / VPI 7372) (Clostridium thermocellum): pckG, Phosphoenolpyruvate carboxykinase [GTP] (A3DJE3; by sequence model)
- Acinetobacter baumannii (strain AB0057): pckG, Phosphoenolpyruvate carboxykinase [GTP] (B7I624; by sequence model)
- Acinetobacter baumannii (strain AB307-0294): pckG, Phosphoenolpyruvate carboxykinase [GTP] (B7GY31; by sequence model)
- Acinetobacter baumannii (strain ACICU): pckG, Phosphoenolpyruvate carboxykinase [GTP] (B2HXC1; by sequence model)
- Acinetobacter baumannii (strain ATCC 17978 / DSM 105126 / CIP 53.77 / LMG 1025 / NCDC KC755 / 5377): pckG, Phosphoenolpyruvate carboxykinase [GTP] (A3M840; by sequence model)
- Acinetobacter baumannii (strain AYE): pckG, Phosphoenolpyruvate carboxykinase [GTP] (B0VDR1; by sequence model)
- Acinetobacter baumannii (strain SDF): pckG, Phosphoenolpyruvate carboxykinase [GTP] (B0VSN6; by sequence model)
- Acinetobacter baylyi (strain ATCC 33305 / BD413 / ADP1): pckG, Phosphoenolpyruvate carboxykinase [GTP] (Q6F8P2; by sequence model)
- Anaeromyxobacter dehalogenans (strain 2CP-C): pckG, Phosphoenolpyruvate carboxykinase [GTP] (Q2IFT1; by sequence model)
- Anaeromyxobacter dehalogenans (strain ATCC BAA-258 / DSM 21875 / 2CP-1): pckG, Phosphoenolpyruvate carboxykinase [GTP] (B8J7G1; by sequence model)
- Anaeromyxobacter sp. (strain K): pckG, Phosphoenolpyruvate carboxykinase [GTP] (B4UDY7; by sequence model)
- Aromatoleum aromaticum (strain DSM 19018 / LMG 30748 / EbN1) (Azoarcus sp. (strain EbN1)): pckG, Phosphoenolpyruvate carboxykinase [GTP] (Q5P2P8; by sequence model)
- Arthrobacter sp. (strain FB24): pckG, Phosphoenolpyruvate carboxykinase [GTP] (A0JSP6; by sequence model)
- Ascaris suum (Pig roundworm) (Ascaris lumbricoides): PEPCK, Phosphoenolpyruvate carboxykinase [GTP] (Q05893)
- Bordetella avium (strain 197N): pckG, Phosphoenolpyruvate carboxykinase [GTP] (Q2L1L0; by sequence model)
- Bordetella bronchiseptica (strain ATCC BAA-588 / NCTC 13252 / RB50) (Alcaligenes bronchisepticus): pckG, Phosphoenolpyruvate carboxykinase [GTP] (Q7WJQ9; by sequence model)
- Bordetella parapertussis (strain 12822 / ATCC BAA-587 / NCTC 13253): pckG, Phosphoenolpyruvate carboxykinase [GTP] (Q7WAK8; by sequence model)
- Bos taurus (Bovine): PCK1, Phosphoenolpyruvate carboxykinase, cytosolic [GTP] (Q8HYZ4; physiological direction left-to-right and right-to-left; by similarity)
- Burkholderia mallei (strain ATCC 23344): pckG, Phosphoenolpyruvate carboxykinase [GTP] (Q62FI7; by sequence model)
- Burkholderia pseudomallei (strain K96243): pckG, Phosphoenolpyruvate carboxykinase [GTP] (Q63VB7; by sequence model)
- Chlamydia abortus (strain DSM 27085 / S26/3) (Chlamydophila abortus): pckG, Phosphoenolpyruvate carboxykinase [GTP] (Q5L4X1; by sequence model)
- Chlamydia caviae (strain ATCC VR-813 / DSM 19441 / 03DC25 / GPIC) (Chlamydophila caviae): pckG, Phosphoenolpyruvate carboxykinase [GTP] (Q821M4; by sequence model)
- Chlamydia felis (strain Fe/C-56) (Chlamydophila felis): pckG, Phosphoenolpyruvate carboxykinase [GTP] (Q256B8; by sequence model)
- Chlamydia muridarum (strain MoPn / Nigg): pckG, Phosphoenolpyruvate carboxykinase [GTP] (Q9PLL6; by sequence model)
- Chlamydia pneumoniae (Chlamydophila pneumoniae): pckG, Phosphoenolpyruvate carboxykinase [GTP] (Q9Z755; by sequence model)
- Chlamydia trachomatis serovar D (strain ATCC VR-885 / DSM 19411 / UW-3/Cx): pckG, Phosphoenolpyruvate carboxykinase [GTP] (O84716; by sequence model)
- Chlorobaculum tepidum (strain ATCC 49652 / DSM 12025 / NBRC 103806 / TLS) (Chlorobium tepidum): pckG, Phosphoenolpyruvate carboxykinase [GTP] (Q8KAD1; by sequence model)
- Chlorobium limicola: pckG, Phosphoenolpyruvate carboxykinase [GTP] (Q08262; by sequence model)
- Corynebacterium diphtheriae (strain ATCC 700971 / NCTC 13129 / Biotype gravis): pckG, Phosphoenolpyruvate carboxykinase [GTP] (Q6NET5; by sequence model)
- Corynebacterium efficiens (strain DSM 44549 / YS-314 / AJ 12310 / JCM 11189 / NBRC 100395): pckG, Phosphoenolpyruvate carboxykinase [GTP] (Q8FM16; by sequence model)
- Corynebacterium glutamicum (strain ATCC 13032 / DSM 20300 / JCM 1318 / BCRC 11384 / CCUG 27702 / LMG 3730 / NBRC 12168 / NCIMB 10025 / NRRL B-2784 / 534): pckG, Phosphoenolpyruvate carboxykinase [GTP] (Q9AEM1; by sequence model)
- Corynebacterium glutamicum (strain R): pckG, Phosphoenolpyruvate carboxykinase [GTP] (A4QHQ4; by sequence model)
- Corynebacterium jeikeium (strain K411): pckG, Phosphoenolpyruvate carboxykinase [GTP] (Q4JY04; by sequence model)
- Corynebacterium kroppenstedtii (strain DSM 44385 / JCM 11950 / CIP 105744 / CCUG 35717): pckG, Phosphoenolpyruvate carboxykinase [GTP] (C4LGT5; by sequence model)
- Dictyostelium discoideum (Social amoeba): pck2, Phosphoenolpyruvate carboxykinase [GTP], mitochondrial (Q869Z4; physiological direction left-to-right; by similarity)
- Drosophila melanogaster (Fruit fly): Pepck1, Phosphoenolpyruvate carboxykinase [GTP] (P20007)
- Fasciola hepatica (Liver fluke): Putative phosphoenolpyruvate carboxykinase [GTP] (P80525; by sequence model)
- Frankia alni (strain DSM 45986 / CECT 9034 / ACN14a): pckG, Phosphoenolpyruvate carboxykinase [GTP] (Q0RCJ7; by sequence model)
- Frankia casuarinae (strain DSM 45818 / CECT 9043 / HFP020203 / CcI3): pckG, Phosphoenolpyruvate carboxykinase [GTP] (Q2J645; by sequence model)
- Gallus gallus (Chicken): PCK1, Phosphoenolpyruvate carboxykinase, cytosolic [GTP] (P05153; physiological direction left-to-right and right-to-left; by similarity); PCK2, Phosphoenolpyruvate carboxykinase [GTP], mitochondrial (P21642; physiological direction left-to-right; by similarity)
- Geobacter sulfurreducens (strain ATCC 51573 / DSM 12127 / PCA): pckG, Phosphoenolpyruvate carboxykinase [GTP] (Q746Y3; by sequence model)
- Haemonchus contortus (Barber pole worm): PEPCK, Phosphoenolpyruvate carboxykinase [GTP] (P29190)
- Leifsonia xyli subsp. xyli (strain CTCB07): pckG, Phosphoenolpyruvate carboxykinase [GTP] (Q6AGS4; by sequence model)
- Mycobacterium bovis (strain ATCC BAA-935 / AF2122/97): pckG, Phosphoenolpyruvate carboxykinase [GTP] (P65687; by sequence model)
- Mycobacterium bovis (strain BCG / Pasteur 1173P2): pckG, Phosphoenolpyruvate carboxykinase [GTP] (A1KF31; by sequence model)
- Mycobacterium bovis (strain BCG / Tokyo 172 / ATCC 35737 / TMC 1019): pckG, Phosphoenolpyruvate carboxykinase [GTP] (C1AJN6; by sequence model)
- Mycobacterium leprae (strain Br4923): pckG, Phosphoenolpyruvate carboxykinase [GTP] (B8ZTI5; by sequence model)
- Mycobacterium leprae (strain TN): pckG, Phosphoenolpyruvate carboxykinase [GTP] (O06084; by sequence model)
- Mycobacterium marinum (strain ATCC BAA-535 / M): pckG, Phosphoenolpyruvate carboxykinase [GTP] (B2HMX9; by sequence model)
- Mycobacterium sp. (strain JLS): pckG, Phosphoenolpyruvate carboxykinase [GTP] (A3PSV1; by sequence model)
- Mycobacterium sp. (strain KMS): pckG, Phosphoenolpyruvate carboxykinase [GTP] (A1U995; by sequence model)
- Mycobacterium sp. (strain MCS): pckG, Phosphoenolpyruvate carboxykinase [GTP] (Q1BFN7; by sequence model)
- Mycobacterium tuberculosis (strain ATCC 25177 / H37Ra): pckG, Phosphoenolpyruvate carboxykinase [GTP] (A5TYT6; by sequence model)
- Mycobacterium tuberculosis (strain ATCC 25618 / H37Rv): pckG, Phosphoenolpyruvate carboxykinase [GTP] (P9WIH3; by sequence model)
- Mycobacterium tuberculosis (strain CDC 1551 / Oshkosh): pckG, Phosphoenolpyruvate carboxykinase [GTP] (P9WIH2; by sequence model)
- Mycobacterium ulcerans (strain Agy99): pckG, Phosphoenolpyruvate carboxykinase [GTP] (A0PMX1; by sequence model)
- Mycolicibacterium gilvum (strain PYR-GCK) (Mycobacterium gilvum (strain PYR-GCK)): pckG, Phosphoenolpyruvate carboxykinase [GTP] (A4T3S1; by sequence model)
- Mycolicibacterium paratuberculosis (strain ATCC BAA-968 / K-10) (Mycobacterium paratuberculosis): pckG, Phosphoenolpyruvate carboxykinase [GTP] (Q73TS2; by sequence model)
- Mycolicibacterium smegmatis (strain ATCC 700084 / mc(2)155) (Mycobacterium smegmatis): pckG, Phosphoenolpyruvate carboxykinase [GTP] (A0QP32; by sequence model)
- Mycolicibacterium vanbaalenii (strain DSM 7251 / JCM 13017 / BCRC 16820 / KCTC 9966 / NRRL B-24157 / PYR-1) (Mycobacterium vanbaalenii): pckG, Phosphoenolpyruvate carboxykinase [GTP] (A1T1K1; by sequence model)
- Neocallimastix frontalis (Rumen fungus): Phosphoenolpyruvate carboxykinase [GTP] (P22130)
- Nocardia farcinica (strain IFM 10152): pckG, Phosphoenolpyruvate carboxykinase [GTP] (Q5YNB0; by sequence model)
- Paenarthrobacter aurescens (strain TC1): pckG, Phosphoenolpyruvate carboxykinase [GTP] (A1R317; by sequence model)
- Paraburkholderia phymatum (strain DSM 17167 / CIP 108236 / LMG 21445 / STM815) (Burkholderia phymatum): pckG, Phosphoenolpyruvate carboxykinase [GTP] (B2JJT8; by sequence model)
- Parafrankia sp. (strain EAN1pec): pckG, Phosphoenolpyruvate carboxykinase [GTP] (A8L175; by sequence model)
- Pongo abelii (Sumatran orangutan) (Pongo pygmaeus abelii): PCK1, Phosphoenolpyruvate carboxykinase, cytosolic [GTP] (Q5R5J1; physiological direction left-to-right and right-to-left; by similarity)
- Pyrococcus abyssi (strain GE5 / Orsay): pckG, Phosphoenolpyruvate carboxykinase [GTP] (Q9UY53; by sequence model)
- Pyrococcus furiosus (strain ATCC 43587 / DSM 3638 / JCM 8422 / Vc1): pckG, Phosphoenolpyruvate carboxykinase [GTP] (Q8U410; by sequence model)
- Pyrococcus horikoshii (strain ATCC 700860 / DSM 12428 / JCM 9974 / NBRC 100139 / OT-3): pckG, Phosphoenolpyruvate carboxykinase [GTP] (O58050; by sequence model)
- Ralstonia nicotianae (strain ATCC BAA-1114 / GMI1000) (Ralstonia solanacearum): pckG, Phosphoenolpyruvate carboxykinase [GTP] (Q8Y3G3; by sequence model)
- Ralstonia pickettii (strain 12J): pckG, Phosphoenolpyruvate carboxykinase [GTP] (B2U804; by sequence model)
- Renibacterium salmoninarum (strain ATCC 33209 / DSM 20767 / JCM 11484 / NBRC 15589 / NCIMB 2235): pckG, Phosphoenolpyruvate carboxykinase [GTP] (A9WL73; by sequence model)
- Rhodococcus erythropolis (strain PR4 / NBRC 100887): pckG, Phosphoenolpyruvate carboxykinase [GTP] (C0ZRP8; by sequence model)
- Saccharolobus solfataricus (strain ATCC 35092 / DSM 1617 / JCM 11322 / P2) (Sulfolobus solfataricus): pckG, Phosphoenolpyruvate carboxykinase [GTP] (Q97VS5; by sequence model)
- Saccharopolyspora erythraea (strain ATCC 11635 / DSM 40517 / JCM 4748 / NBRC 13426 / NCIMB 8594 / NRRL 2338): pckG, Phosphoenolpyruvate carboxykinase [GTP] (A4FQV7; by sequence model)
- Salinispora arenicola (strain CNS-205): pckG, Phosphoenolpyruvate carboxykinase [GTP] (A8M2V8; by sequence model)
- Salinispora tropica (strain ATCC BAA-916 / DSM 44818 / JCM 13857 / NBRC 105044 / CNB-440): pckG, Phosphoenolpyruvate carboxykinase [GTP] (A4X388; by sequence model)
- Streptomyces avermitilis (strain ATCC 31267 / DSM 46492 / JCM 5070 / NBRC 14893 / NCIMB 12804 / NRRL 8165 / MA-4680): pckG, Phosphoenolpyruvate carboxykinase [GTP] (Q82I71; by sequence model)
- Streptomyces coelicolor (strain ATCC BAA-471 / A3(2) / M145): pckG, Phosphoenolpyruvate carboxykinase [GTP] (Q93JL5; by sequence model)
- Sulfolobus acidocaldarius (strain ATCC 33909 / DSM 639 / JCM 8929 / NBRC 15157 / NCIMB 11770): pckG, Phosphoenolpyruvate carboxykinase [GTP] (Q4J9S8; by sequence model)
- Sulfurisphaera tokodaii (strain DSM 16993 / JCM 10545 / NBRC 100140 / 7) (Sulfolobus tokodaii): pckG, Phosphoenolpyruvate carboxykinase [GTP] (Q972S7; by sequence model)
- Thermococcus sibiricus (strain DSM 12597 / MM 739): pckG, Phosphoenolpyruvate carboxykinase [GTP] (C6A0S4; by sequence model)
- Thermoplasma acidophilum (strain ATCC 25905 / DSM 1728 / JCM 9062 / NBRC 15155 / AMRC-C165): pckG, Phosphoenolpyruvate carboxykinase [GTP] (Q9HLV2; by sequence model)
- Thermoplasma volcanium (strain ATCC 51530 / DSM 4299 / JCM 9571 / NBRC 15438 / GSS1): pckG, Phosphoenolpyruvate carboxykinase [GTP] (P58306; by sequence model)
- Treponema pallidum (strain DSM 117211 / Nichols): pckG, Phosphoenolpyruvate carboxykinase [GTP] (O83159; by sequence model)
- Treponema pallidum subsp. pallidum (strain SS14): pckG, Phosphoenolpyruvate carboxykinase [GTP] (B2S270; by sequence model)

Literature: PMID:11278451, PMID:17015450, PMID:15231795, PMID:11851336, PMID:30193097
